Curated chemical-gene interactions, Comparative Toxicogenomics Database
Organism: Mus musculus

The compound results in increased expression of mRNA:
- Acaca, Acly, Ccl2, Cd36, Cs, Fasn, Gpam, Ifng, Il1a, Mttp, Nfkb1, Scd1, Tnf (PMID 27503388)
- Cer1, Hdac7, Jun, Myc, Shh, Wnt3 (PMID 26272751)
- Kdr (PMID 25137620)

The compound results in decreased expression of mRNA:
- Afp, Kdr, Mesp1 (PMID 26272751)
- Defb1 (PMID 27503388)
- Pnpla6 (PMID 25137620)

The compound affects the expression of mRNA:
- Afp, Nefm, Nes (PMID 25137620)

Interactions in context:
- [the compound co-treated with Erythromycin] results in increased expression of ACACA mRNA (PMID 27503388)
- [the compound co-treated with Erythromycin] results in increased expression of ACLY mRNA (PMID 27503388)
- [the compound co-treated with Erythromycin] results in increased expression of CCL2 mRNA (PMID 27503388)
- [the compound co-treated with Erythromycin] results in increased expression of CCR2 mRNA (PMID 27503388)
- [the compound co-treated with Erythromycin] results in increased expression of CD36 mRNA (PMID 27503388)
- [the compound co-treated with Erythromycin] results in increased expression of CPT1A mRNA (PMID 27503388)
- [the compound co-treated with Erythromycin] results in increased expression of CRP mRNA (PMID 27503388)
- [the compound co-treated with Erythromycin] results in increased expression of CS mRNA (PMID 27503388)
- [the compound co-treated with Erythromycin] results in decreased expression of DEFB1 mRNA (PMID 27503388)
- [the compound co-treated with Erythromycin] results in increased expression of DGAT1 mRNA (PMID 27503388)
- [the compound co-treated with Erythromycin] results in increased expression of DGAT2 mRNA (PMID 27503388)
- [the compound co-treated with Erythromycin] results in increased expression of FABP1 mRNA (PMID 27503388)
- [the compound co-treated with Erythromycin] results in increased expression of FASN mRNA (PMID 27503388)
- [the compound co-treated with Erythromycin] results in increased expression of GPAM mRNA (PMID 27503388)
- [the compound co-treated with Erythromycin] results in increased expression of IFNG mRNA (PMID 27503388)
- [the compound co-treated with Erythromycin] results in increased expression of IL1A mRNA (PMID 27503388)
- [the compound co-treated with Erythromycin] results in increased expression of IL6 mRNA (PMID 27503388)
- [the compound co-treated with Erythromycin] results in increased expression of LBP mRNA (PMID 27503388)
- [the compound co-treated with Erythromycin] results in increased expression of MTTP mRNA (PMID 27503388)
- [the compound co-treated with Erythromycin] results in decreased expression of MUC2 mRNA (PMID 27503388)
- [the compound co-treated with Erythromycin] results in increased expression of NFKB1 mRNA (PMID 27503388)
- [the compound co-treated with Erythromycin] results in decreased expression of REG3G mRNA (PMID 27503388)
- [the compound co-treated with Erythromycin] results in decreased expression of RETNLB mRNA (PMID 27503388)
- [the compound co-treated with Erythromycin] results in increased expression of SCD1 mRNA (PMID 27503388)
- Potassium promotes the reaction [SLC22A12 protein results in increased uptake of the compound] (PMID 15284287)
- the compound inhibits the reaction [SLC22A20 protein results in increased uptake of estrone sulfate] (PMID 16478971)
- [the compound co-treated with Erythromycin] results in increased expression of SLC27A2 mRNA (PMID 27503388)
- [the compound co-treated with Erythromycin] results in increased expression of SREBF1 mRNA (PMID 27503388)
- [the compound co-treated with Erythromycin] results in increased expression of TLR4 mRNA (PMID 27503388)
- [the compound co-treated with Erythromycin] results in increased expression of TNF mRNA (PMID 27503388)

Effects on cell and tissue processes:
- [the compound co-treated with Erythromycin] affects cellular triglyceride homeostasis, in Liver (PMID 27503388)
- [the compound co-treated with Erythromycin] results in increased inflammatory response, in Serum (PMID 27503388)
- the compound results in increased inflammatory response, in Serum (PMID 27503388)
- [the compound co-treated with Erythromycin] results in decreased response to symbiotic bacterium, in Cecum (PMID 27503388)
- the compound results in decreased response to symbiotic bacterium, in Cecum (PMID 27503388)
- [the compound co-treated with Erythromycin] results in increased triglyceride biosynthetic process, in Liver (PMID 27503388)
- the compound results in increased triglyceride biosynthetic process, in Liver (PMID 27503388)

Compound: Penicillin G (MeSH D010400)
